EbgR regulon
Vibrio fischeri ES114, RegPrecise 3

Biological process: Galactosides utilization
Effector: Beta-galactosides
Regulator family: LacI
Regulator locus tag: VF_A0348
Regulog: EbgR - Vibrionales
Regulator type: Transcription factor
Regulation mode: repressor
Size: 6 genes in 4 operons
Method: comparative genomics reconstruction; positions are relative to the first gene's start codon

Regulated operons:
Operon SSF48208
  Site: GTTAAATTTAGTAAAACTTTA at -45 (score 5.5)
  SSF48208 (VF_A0338): putative glucosyl hydrolase precursor
Operon ebgR
  Site: TAAAACTTTAGTAAAAGCCAT at -92 (score 4.9)
  ebgR (VF_A0348): Evolved beta-D-galactosidase transcriptional repressor, LacI family
Operon ebgA-ebgC-ygjI
  Sites: ATTTGTTTTACTAAAACTTTA at -107 (score 5.7); TAAAACTTTAGTTAATATCTT at -96 (score 4.5); GAGTTATTTACTACGATTTAT at -67 (score 4.3)
  ebgA (VF_A0347): Evolved beta-D-galactosidase, alpha subunit
  ebgC (VF_A0346): Evolved beta-D-galactosidase, beta subunit
  ygjI (VF_A0345): predicted beta-galactoside transporter, AAP family
Operon ygjI
  Sites: GTAACTTTTAGTAAAATTAAT at -94 (score 5.9); AAATTAATTACTATAATTTAC at -81 (score 4.9); CTATAATTTACTAAAAGTTAC at -71 (score 5.3)
  ygjI (VF_A0340): predicted beta-galactoside transporter, AAP family
